Organism: Hydrogenovibrio crunogenus (strain DSM 25203 / XCL-2) (Thiomicrospira crunogena)

Sub-pathway: O-succinyl-L-homoserine from L-homoserine
Step 1 of 1: Homoserine O-succinyltransferase, gene metXS (Tcr_1839), UniProt Q31EJ2, EC 2.3.1.46
  L-homoserine + succinyl-CoA = O-succinyl-L-homoserine + CoA [RHEA:22008]
  Location: Cytoplasm
  Function: Transfers a succinyl group from succinyl-CoA to L-homoserine, forming succinyl-L-homoserine.
  Evidence for the pathway: by sequence model

Pathway: L-methionine biosynthesis via de novo pathway (amino-acid biosynthesis) in Hydrogenovibrio crunogenus (strain DSM 25203 / XCL-2) (Thiomicrospira crunogena).
